Pathway figure: Nanoparticle-based treatment approaches for ischemic stroke via activation of the PI3K/AKT/CREB pathway
Paper: Emerging nanoparticle-based strategies to provide therapeutic benefits for stroke. Javaria Sundus, et al. Neural Regen Res. 2026 May;21(5). PMC12694632, F1
Candidate Homo sapiens genes, from OCR of the figure and alias matching: PIK3CA, PIK3CB, PIK3CD, PIK3CG, PIK3R3, PIK3R4, PIK3R5, PIK3R6, PIK3R1, PIK3R2, AKT1, AKT2, AKT3, CREB1, CREB3, CREB5, CREB3L1, CREB3L2, CREB3L3, CREB3L4, CREM, ATF1, ATF2

Caption: Nanoparticle-based treatment approaches for ischemic stroke via activation of the PI3K/AKT/CREB pathway.Nanoparticle-based therapeutics can overcome barriers posed by the BBB, enhancing drug delivery for the treatment of ischemic stroke. By activating the PI3K/AKT/CREB pathway, these therapies improve neuroprotection, reduce apoptosis, and promote recovery. This approach presents a viable strategy for enhancing functional restoration and improving clinical outcomes. AKT: Protein kinase B; BBB: blood–brain barrier; CREB: cAMP response element-binding protein; PI3K: phosphoinositide 3-kinase
